A lipid-related gene of Homo sapiens (LIPID MAPS Proteome Database).

EC Number: 2.3.1.225
Catalytic Activity: Palmitoyl-CoA + [protein]-L-cysteine = [protein]-S-palmitoyl-L-cysteine + CoA.
Function: Has palmitoyltransferase activity towards HRAS and LCK.
Similarity: Belongs to the DHHC palmitoyltransferase family. ERF2/ZDHHC9 subfamily.
Similarity: Contains 1 DHHC-type zinc finger.
Subcellular Location: Membrane ; Multi-pass membrane protein .
GO function: palmitoyltransferase activity (IDA); protein-cysteine S-palmitoyltransferase activity (IEA); zinc ion binding (IEA)
GO process: cellular protein localization (IEA); protein palmitoylation (IDA)
GO component: Golgi apparatus (IDA); integral component of membrane (IEA)
Domains: Zinc finger, DHHC-type, palmitoyltransferase

Together, these records describe ZDHHC18, zinc finger, DHHC-type containing 18 (Homo sapiens).